OptFlux repository model iOD907: Ether lipid metabolism
Organism: Kluyveromyces lactis NRRL Y-1140
3 reactions and 1 gene.

- C04756 O-1-Alk-1-enyl-2-acyl-sn-glycero-3-phosphoethanolamine + C00114 Choline <=> C00958 Plasmenylcholine + C00189 Ethanolamine in the cytoplasmic. R07386 C3 (O-1-Alk-1-enyl-2-acyl-sn-glycero-3-phosphoethanolamine+Choline<=>Plasmenylcholine+Ethanolamine), no gene assigned.
- C03201 1-Alkyl-2-acylglycerol + C00570 CDP-ethanolamine <=> C04475 1-Alkyl-2-acylglycerophosphoethanolamine + C00055 CMP in the cytoplasmic. R06364 C3 (CDP-ethanolamine+1-Alkyl-2-acylglycerol<=>CMP+1-Alkyl-2-acylglycerophosphoethanolamine) (EC 2.7.8.1), encoded by CPT1_KLULA_KLLA0F24354g.
- C04756 O-1-Alk-1-enyl-2-acyl-sn-glycero-3-phosphoethanolamine + C00055 CMP <=> C00570 CDP-ethanolamine + C03454 1-Alkenyl-2-acylglycerol in the cytoplasmic. R07384 C3 (O-1-Alk-1-enyl-2-acyl-sn-glycero-3-phosphoethanolamine+CMP<=>1-Alkenyl-2-acylglycerol+CDP-ethanolamine) (EC 2.7.8.1), encoded by CPT1_KLULA_KLLA0F24354g.